CCNT1: innate immunity interactions
Curated in InnateDB. Organism: Homo sapiens.

- CCNT1 interacts with EPSTI1 (physical association; EPSTI1 dna). chromatin immunoprecipitation assay, epithelial cell, embryonic kidney cell line, PMID 24623795
- CCNT1 interacts with PARP12 (physical association; PARP12 dna). chromatin immunoprecipitation assay, epithelial cell, embryonic kidney cell line, PMID 24623795
- CDK9 interacts with CCNT1 (physical association). pull down, PMID 18483487; affinity chromatography technology, PMID 17643375; affinity chromatography technology, PMID 19818711; affinity chromatography technology, PMID 16980611; affinity chromatography technology, PMID 12832472; affinity chromatography technology, PMID 9499409; affinity chromatography technology, PMID 10958691; affinity chromatography technology, PMID 17700062; affinity chromatography technology, PMID 20153263; affinity chromatography technology, PMID 15546612; affinity chromatography technology, PMID 14580347; coimmunoprecipitation, PMID 9491887; anti tag coimmunoprecipitation, epithelial cell, embryonic kidney cell line, PMID 22988298; anti tag coimmunoprecipitation, epithelial cell, embryonic kidney cell line, PMID 22012619; affinity chromatography technology, PMID 15528190; affinity chromatography technology, PMID 20305087; affinity chromatography technology, PMID 22483617; affinity chromatography technology, PMID 15713661; affinity chromatography technology, PMID 11713532; affinity chromatography technology, PMID 12894230; affinity chromatography technology, PMID 21729782; affinity chromatography technology, PMID 14627702; affinity chromatography technology, PMID 16109377; affinity chromatography technology, PMID 9872325; affinity chromatography technology, PMID 15713662; affinity chromatography technology, PMID 11282025; affinity chromatography technology, PMID 9491887; affinity chromatography technology, PMID 18483487; affinity chromatography technology, PMID 23602568; affinity chromatography technology, PMID 23455922; affinity chromatography technology, PMID 24367103